One subsystem of Koduru2022 - Lactobacillus casei BL23 (BioModels MODEL2210190002), a genome-scale metabolic model of Lacticaseibacillus casei BL23: 149 reactions.

- 2.57384 CRB_LCA + 0.03247 DNA_LCA + 0.000288 LTA_LCA + 2.6911 PROT_LCA + 0.14757 RNA_LCA + 27.2 ATP + 1e-05 Biotin + 1.8e-05 clpn_LCA + 0.0002 Coenzyme A + 27.2 H2O + 0.000164 lyspg_LCA + 0.0002 Nicotinamide adenine dinucleotide + 0.02383 peptido_LCA + 0.000625 pg_LCA + 1e-05 5,6,7,8-Tetrahydrofolate + 1e-05 Thiamine diphosphate + 0.0002 Undecaprenyl diphosphate → 27.2 ADP + 27.2 H+ + 27.2 Phosphate in the cytoplasm. biomass equation, no gene assigned.
Boundary reactions, extracellular, leaves the system: (2-Aminoethyl)phosphonate; L-2-hydroxyisocaproate; 2-methyl butanoic acid; 2-Methylbutanal; 2-methylbutanol; 2-methylpropanoic acid; (R)-3-(4-Hydroxyphenyl)lactate; 3-methylbutanoic acid; 3-methylbutanal; 3-methylbutanol; 4-Aminobutanoate; Acetate; Acetaldehyde; N-Acetyl-D-galactosamine; N-Acetyl-D-glucosamine; (R)-Acetoin; (R,R)-2,3-Butanediol; Benzaldehyde; Choline; Citrate; CO2; Dihydroxyacetone; Diacetyl; Deoxyribose; Ethanol; Formate; L-Fucose; Galactitol; D-Gluconate; Glycine betaine; sn-Glycerol 3-phosphate; Glycolate; Histamine; imidazole lactate; Indolelactate; D-Lactate; L-Lactate; L-Malate; Maltodextrin; Melibiose; Methional; Mn2+; D-Mannitol; Sodium; O2; Phenol; Phenyl lactate; Putrescine; Pyruvate; D-Sorbitol; Shikimate; Spermidine; Succinate; Trehalose; L-Arabinose; cellobiose; D-Fructose; D-Galactose; Glycerol; Lactose; Maltose; D-Mannose; D-Ribose; Sucrose; D-Xylose; 4-Aminobenzoate; Adenine; Cytosine; Deoxycytidine; Guanine; Hypoxanthine; Inosine; Orotate; Thymidine; Uracil; Xanthine; L-Rhamnose; Raffinose; Magnesium; Propionate (n-C3:0); Chtn c; Hydrogen peroxide; Stachyose; Galactosylglycerol; 1 alpha D Galactosyl myo inositol; Epimelibiose; N-Acetylmuramate; strch; Kestose (2 fru, 1 glc inulin-type fructo-oligosaccharide); D-Alanine; Methanethiol; Glycolaldehyde; Diphosphate; D-Serine; Bicarbonate; NMN; D-Glucosamine; Mannotriose (beta-1,4); xyloside; D-Galactonate; octanoate (n-C8:0); Decanoate (n-C10:0); Dodecanoate (n-C12:0); ttdca; Hexadecanoate (n-C16:0); Hexadecenoate (n-C16:1); Octadecanoate (n-C18:0); Octadecenoate (n-C18:1).
Boundary reactions, extracellular, both ways: H+; H2O; Ammonium; Nitrate; Phosphate; Sulfate; D-Glucose; L-Alanine; L-Arginine; L-Asparagine; L-Aspartate; L-Cysteine; L-Glutamine; L-Glutamate; Glycine; L-Histidine; L-Isoleucine; L-Leucine; L-Lysine; L-Methionine; L-Phenylalanine; L-Proline; L-Serine; L-Threonine; L-Tryptophan; L-Tyrosine; L-Valine; Biotin; Folate; Nicotinate; (R)-Pantothenate; Pyridoxamine; Pyridoxine; Riboflavin; Thiamin; Sulfite; Fe2; Zinc.
Boundary reactions, cytoplasm, leaves the system: 4,5-dihydroxy-2,3-pentanedione; Cellulose.

Subsystem: Exchange